TNFAIP6
Organism: Homo sapiens

Complexes listed under this subunit:
1. TNFAIP6 x5 [PDB; PDB:2pf5]